SynGO synapse annotation of Stau1
GO-CAM causal activity model. Organism: Rattus norvegicus.
Rationale: Fig.1: "Spine changes induced by Stau1 siRNA are prevented by NMDA receptor blockade and high Mg2+" Fig.2: "Impairment of FSK-induced L-LTP after Stau1 knockdown during high Mg2+ treatment" Together: mRNA binding/transporting protein Stau1 regulates spine morphology and late-LTP induction. The role in late-LTP induction is independent of the role in morphological changes. Literal: "In conclusion, we found that Stau1 involvement in spine morphogenesis is dependent on NMDA receptor-mediated plasticity in hippocampal pyramidal cells. We also found that Stau1 is required for late-LTP, independently of its role in spine morphogenesis" Note: the role as mRNA binding/transporting protein is not shown in this paper.. Experimental description: - Slice culture: The species of the cells is not stated in the paper. I have derived the species, rat, from a remark on the specificity of the shRNA sequences: "siRNA target sequences for rat were as described"
Gene products: Stau1

Annotated activities:
1. activity of Stau1 [RNAi, confocal microscopy, field potential recording: PMID 21635779]
   part of: modulation of chemical synaptic transmission (occurs in glutamatergic synapse (part of hippocampal formation)) [PMID 21635779]